MNXR157645: Galactolipid galactosyltransferase(16:1(9Z)/16:1(9Z))

Reaction: 1,2-Diacyl-sn-glycerol(14:0/16:3(6Z,9Z,12Z)) + Digalactosyl-diacylglycerol(n-C16 1) = 1,2-Diacyl-3-O-galactosyl-sn-glycerol(14:0/16:3(6Z,9Z,12Z)) + 1,2-Diacyl-3-beta-D-galactosyl-sn-glycerol (n-C16 1)
Not balanced or not checked.
Compounds:
- 1,2-Diacyl-sn-glycerol(14:0/16:3(6Z,9Z,12Z)) (MNXM1091501; biggM:12dgr140163n4)
- Digalactosyl-diacylglycerol(n-C16 1) (MNXM147087; biggM:dgdg161)
- 1,2-Diacyl-3-O-galactosyl-sn-glycerol(14:0/16:3(6Z,9Z,12Z)) (MNXM1093365; biggM:mgdg140163n4)
- 1,2-Diacyl-3-beta-D-galactosyl-sn-glycerol (n-C16 1) (MNXM146469; biggM:mgdg161)

The same reaction in each source database:
- BiGG GGGT_HDE_HDE_13_h (Galactolipid galactosyltransferase(16:1(9Z)/16:1(9Z))): Digalactosyl-diacylglycerol(n-C16 1) + 1,2-Diacyl-sn-glycerol(14:0/16:3(6Z,9Z,12Z)) = 1,2-Diacyl-3-beta-D-galactosyl-sn-glycerol (n-C16 1) + 1,2-Diacyl-3-O-galactosyl-sn-glycerol(14:0/16:3(6Z,9Z,12Z))
